Organization of chaperone pathways in the cytosol

Organism: Plasmodium falciparum 3D7
Source: Malaria Parasite Metabolic Pathways (MPMP)

Proteins in the map:
- activator of Hsp90 ATPase: PF3D7_0306200 (activator of Hsp90 ATPase, AHA1); PF3D7_0308500 (activator of Hsp90 ATPase, putative)
- HOP: PF3D7_1434300 (Hsp70/Hsp90 organizing protein)
- HSC70: PF3D7_0527500 (Hsc70-interacting protein)
- Hsp40: PF3D7_0113700 (heat shock protein 40, type II); PF3D7_0501100 (co-chaperone j domain protein jdp); PF3D7_1437900 (HSP40, subfamily A)
- Hsp70: PF3D7_0818900 (PfHsp70-1); PF3D7_0831700 (PfHsp70-x); PF3D7_0917900 (PfHsp70-2)
- Hsp90: PF3D7_0708400 (heat shock protein 90); PF3D7_0708500 (heat shock protein 86 family protein); PF3D7_1443900 (heat shock protein 90, putative)
- myosin-specific chaperone unc, putative: PF3D7_1420200
- NAC: PF3D7_0621800 (nascent polypeptide-associated complex subunit alpha, putative); PF3D7_1212600 (snd2 domain-containing protein, putative)
- NEF: PF3D7_0508500 (nd6 protein, putative); PF3D7_1442900 (sec7 domain-containing protein arfgef, putative)
- p23: PF3D7_0314000 (hsp20-like chaperone, putative); PF3D7_1453700 (co-chaperone p23)
- peptidyl-prolyl cis-trans isomerase fkbp (EC 5.2.1.8): PF3D7_1247400
- PFD1: PF3D7_1107500 (prefoldin, putative)
- PFD2: PF3D7_1416900 (prefoldin subunit 2, putative)
- PFD3: PF3D7_0718500 (prefoldin subunit 3, putative)
- PFD4: PF3D7_0904500 (prefoldin subunit 4, putative)
- PFD5: PF3D7_1128100 (prefoldin subunit 5, putative)
- PFD6: PF3D7_0512000 (prefoldin subunit 6)
- Rac: PF3D7_1216900 (DNA-binding chaperone, putative)
- serine/threonine protein phosphatase 5 PP5 (EC 3.1.3.16): PF3D7_1355500 (serine/threonine protein phosphatase 5)
- sis1: PF3D7_0213100 (protein SIS1)
- TRiC: PF3D7_0631000 (tetratricopeptide repeat protein, putative); PF3D7_1241900 (tetratricopeptide repeat protein, putative); PF3D7_1310800 (tetratricopeptide repeat protein, putative); PF3D7_1334200 (chaperone binding protein, putative); PF3D7_1342300 (tetratricopeptide repeat protein, putative)

Category: Biochemistry > Post-translational - Chaperones and protein structure modifications
